# SusR3 regulon

Organism: Bacteroides thetaiotaomicron VPI-5482
Source: RegPrecise 3
Regulator type: Transcription factor
Size: 5 genes in 1 operons
Method: comparative genomics reconstruction; positions are relative to the first gene's start codon

Regulated operons:
Operon susC3-susD3-PF02055-BT3313-bglB
  Sites: ATCCACTTTTTAGGCCTC at -194 (score 6); ATCCACTTATTATACCCT at -127 (score 6.1)
  susC3 (BT3310): SusC3, outer membrane protein involved in polysaccharides binding
  susD3 (BT3311): SusD3, outer membrane protein
  PF02055 (BT3312): Predicted O-glycosyl hydrolase
  BT3313: Conserved hypothetical protein
  bglB (BT3314): Predicted thermostable beta-glucosidase B

Biological process: Polysaccharides utilization
Regulator family: [Other]
Regulator locus tag: BT3309
Regulog: SusR3 - Bacteroidaceae
